MNXR172497: reaction in the MetaNetX namespace

Reaction: KPR-NADPH-(R)-Pantoate complex (MNXM1099954) = KPR-(R)-Pantoate complex (MNXM1099956) + NADPH (MNXM738702)
Not balanced or not checked.
Compounds:
- KPR-NADPH-(R)-Pantoate complex (MNXM1099954; sabiorkM:30526)
- KPR-(R)-Pantoate complex (MNXM1099956; sabiorkM:30528)
- NADPH (MNXM738702; chebi:57783), C21H26N7O17P3, charge -4, SMILES NC(=O)C1=CN([C@@H]2O[C@H](COP(=O)([O-])OP(=O)([O-])OC[C@H]3O[C@@H](N4C=NC5=C4N=CN=C5N)[C@H](OP(=O)([O-])[O-])[C@@H]3O)[C@@H](O)[C@H]2O)C=CC1

The same reaction in each source database:
- SABIO-RK 14661: NADPH + KPR-(R)-Pantoate complex = KPR-NADPH-(R)-Pantoate complex
